Text mining of the figure suggests these Homo sapiens genes: CYP27A1, BAD, DNMT1

Caption: A novel regulatory pathway of oxysterol sulfation.
Paper: Cholesterol Metabolites 25-Hydroxycholesterol and 25-Hydroxycholesterol 3-Sulfate Are Potent Paired Regulators: From Discovery to Clinical Usage. Yaping Wang, et al. Metabolites. 2021 Jan;11(1):9. PMC7823450, F2
Pathway figure: Novel regulatory pathway of oxysterol sulfation
